UPRT (uracil phosphoribosyltransferase (FUR1) homolog (S. cerevisiae))
Signalling relations curated in SPIKE. Organism: Homo sapiens.

- Interacts with: PYROXD1 (Y2H) [PMID 16189514]